EC 2.7.4.19: 5-methyldeoxycytidine-5'-phosphate kinase

Class: Transferases (EC 2.-.-.-) > Transferring phosphorus-containing groups (EC 2.7.-.-) > Phosphotransferases with a phosphate group as acceptor (EC 2.7.4.-)
Reaction catalysed:
- 5-methyldeoxycytidine 5'-phosphate + ATP = 5-methyldeoxycytidine diphosphate + ADP
Rhea reactions: 5-methyldeoxycytidine 5'-phosphate + ATP = 5-methyldeoxycytidine diphosphate + ADP (RHEA:11396)
Comments:
- The enzyme, from phage XP-12-infected Xanthomonas oryzae, converts m(5)dCMP into m(5)dCDP and then into m(5)dCTP.
